Cellular signalling upstream and downstream of mammalian target of rapamycin (mTOR) complexes
Potential therapeutic effects of the MTOR inhibitors for preventing ageing and progeria‐related disorders. Camilla Evangelisti, et al. Br J Clin Pharmacol. 2016 Nov;82(5):1229-1244. PMC5061804, F1

Cellular signalling upstream and downstream of mammalian target of rapamycin (mTOR) complexes. (A) mTOR pathways and functional relationships. mTOR forms two multiprotein complexes – mTOR complex (mTORC) 1 and mTORC2. The classical mTORC1‐positive inputs are growth factors, chemokines, nutrients and cell energy balance. Growth factors stimulate mTORC1 through the phosphatidylinositol (PI) 3‐kinase (PI3K)/Akt signalling pathway. Akt phosphorylates tuberous sclerosis complex 2 (TSC2). TSC2 is a GTPase‐activating protein that functions in association with TSC1 to inactivate the small G protein Rheb, which, in turn, upregulates mTORC1 activity. mTORC1 activity is required for the phosphorylation and subsequent activation of ribosomal S6 kinase 1 (S6K1), which regulates the elongation step of protein translation, ribosomal protein S6 (RPS6) and eukaryotic translation initiation factor 4B (eIF4B), ultimately promoting the initiation of translation and elongation. mTORC1 also phosphorylates and inactivates the translation inhibitor eIF4E‐binding protein 1 (4E‐BP1), which inhibits cap‐dependent translation. The mTOR pathway may be also regulated by the LKB1/AMP‐activated protein kinase (AMPK) pathway. AMPK phosphorylates TSC2, activating the TSC1/TSC2 complex and thus repressing mTORC1 activity. Moreover, AMPK phosphorylates Raptor, inducing Raptor and mTORC1 disassembly/inhibition. mTORC2 regulates cell survival through serum‐ and glucocorticoid‐activated kinase 1 (SGK1) and Akt. mTORC2 phosphorylates Akt at Ser473, priming Akt for further phosphorylation by phosphoinositide‐dependent kinase 1 (PDK1) at the Thr308 residue. Loss of phosphorylation at the Ser473 site, however, affects only some Akt substrates, such as Forkhead Homeobox type O (FOXO) transcription factors, but not TSC2, in response to growth factor signalling. mTORC2 also associates with actively translating ribosomes to phosphorylate cotranslationally Akt (at Thr450), which prevents the ubiquitination and degradation of Akt. mTORC2 is involved in the spatial control of cell growth via cytoskeletal regulation. (B) mTOR and autophagy. Under nutrient‐rich conditions, mTOR associates with and inhibits the UNC51‐like kinase (ULK) complex by phosphorylating autophagy‐related (ATG) 13 and ULK1. By contrast, stress signals or AMPK activation lead to mTORC1 dissociation from ULK1 and to the activation of the ULK complex, thereby triggering the autophagy machinery. Arrows indicate activating events, whereas perpendicular lines indicate inhibitory events. FIP200, focal adhesion kinase family‐interacting protein of 200 kD; FKBP38, FK‐506‐binding protein; GPCR, G protein‐coupled receptor; IGF1‐R, insulin‐like growth factor 1 receptor; GSK3β, glycogen synthase kinase 3β; IRS1, insulin receptor substrate 1; LKB1, liver kinase B1; mLST8, mammalian lethal with sec‐13 protein 8; PI(3,4,5)‐P3, phosphatidylinositol (3,4,5)‐trisphosphate; PRAS40, proline‐rich Akt substrate of 40‐kDa; PTEN, phosphatase and tensin homologue; SIN1, stress‐activated protein kinase‐interacting protein 1; VPS, vacuolar protein sorting

Candidate Homo sapiens genes, from OCR of the figure and alias matching: MTOR, IGF1R, PTEN, GSK3B, DEPTOR, FOXO1, FOXO3, F3, TSC2, TSC1, RHEB, RPS6, EIF4B, ULK1, ATG101, ATG13
